N-(2-(3-chloro-5-(trifluoromethyl)-2-pyridyl)ethyl)-alpha,alpha,alpha-trifluoro-o-toluamide
Rattus norvegicus, Comparative Toxicogenomics Database, MeSH C572868

N-(2-(3-chloro-5-(trifluoromethyl)-2-pyridyl)ethyl)-alpha,alpha,alpha-trifluoro-o-toluamide results in increased expression of mRNA:
- Cyp2b1, Cyp3a23-3a1 (PMID 25305127)

Effects on cell and tissue processes:
- N-(2-(3-chloro-5-(trifluoromethyl)-2-pyridyl)ethyl)-alpha,alpha,alpha-trifluoro-o-toluamide results in increased cell population proliferation, in Liver (PMID 25305127)
